EC 2.5.1.31: ditrans,polycis-undecaprenyl-diphosphate synthase [(2E,6E)-farnesyl-diphosphate specific] (BRENDA) (part 4 of 7)
Reaction: (2E,6E)-farnesyl diphosphate + 8 isopentenyl diphosphate = 8 diphosphate + ditrans,octacis-undecaprenyl diphosphate
KM in Micrococcus luteus: 0.008 mM for (E,E)-farnesyl diphosphate [Allen 1985]; 0.007 mM for (E,E)-farnesyl diphosphate (pH 7.4, 35°C) [Baba 1980]; 0.008 mM for (E,E,E)-geranylgeranyl diphosphate (pH 7.5, 35°C) [Baba 1980]; 0.005 mM for (2Z,6E,10E)-geranylgeranyl diphosphate (mutant enzyme N77Q, pH 7.5, 37°C) [Fujikura 2000]; 0.005 mM for (Z,E,E)-Geranylgeranyl diphosphate (mutant enzyme N77Q, pH 7.5, 37°C) [Fujikura 2000]; 0.0078 mM for isopentenyl diphosphate (wild-type enzyme, pH 7.5, 37°C) [Fujikura 2000, Fujikura 2003]; 0.008 mM for (Z,E,E)-Geranylgeranyl diphosphate (mutant enzyme N77D, pH 7.5, 37°C) [Fujikura 2000]; 0.008 mM for (Z,E,E)-Geranylgeranyl diphosphate (mutant enzyme W78D, pH 7.5, 37°C) [Fujikura 2000]; 0.008 mM for (2Z,6E,10E)-geranylgeranyl diphosphate (mutant enzyme N77D, pH 7.5, 37°C; mutant enzyme W78D, pH 7.5, 37°C) [Fujikura 2000]; 0.0082 mM for (2Z,6E,10E)-geranylgeranyl diphosphate (wild-type enzyme, pH 7.5, 37°C) [Fujikura 2000]; 0.0082 mM for (Z,E,E)-Geranylgeranyl diphosphate (wild-type enzyme, pH 7.5, 37°C) [Fujikura 2000, Fujikura 2003]; 0.0083 mM for (2E,6E)-farnesyl diphosphate (wild-type, pH 7.5, 37°C) [Fujikura 2000]; 0.0083 mM for farnesyl diphosphate (wild-type, pH 7.5, 37°C) [Fujikura 2000]; 0.009 mM for isopentenyl diphosphate (mutant enzyme N77Q, pH 7.5, 37°C) [Fujikura 2000]; 0.0102 mM for (2Z,6E,10E)-geranylgeranyl diphosphate (mutant enzyme N77A, pH 7.5, 37°C) [Fujikura 2000]; 0.0102 mM for (Z,E,E)-Geranylgeranyl diphosphate (mutant enzyme N77A, pH 7.5, 37°C) [Fujikura 2000]; 0.0104 mM for (2E,6E)-farnesyl diphosphate (mutant enzyme N77Q, pH 7.5, 37°C) [Fujikura 2000]; 0.0104 mM for farnesyl diphosphate (mutant enzyme N77Q, pH 7.5, 37°C) [Fujikura 2000]; 0.012 mM for isopentenyl diphosphate (mutant enzyme N77A, pH 7.5, 37°C) [Fujikura 2000]; 0.0131 mM for isopentenyl diphosphate (mutant enzyme W78D, pH 7.5, 37°C) [Fujikura 2000]; 0.0139 mM for (2E,6E)-farnesyl diphosphate (mutant enzyme N77D, pH 7.5, 37°C) [Fujikura 2000]; 0.0139 mM for farnesyl diphosphate (mutant enzyme N77D, pH 7.5, 37°C) [Fujikura 2000]; 0.0141 mM for isopentenyl diphosphate (mutant enzyme W78I, pH 7.5, 37°C) [Fujikura 2000]; 0.0147 mM for (2E,6E)-farnesyl diphosphate (mutant enzyme N77A, pH 7.5, 37°C) [Fujikura 2000]; 0.0147 mM for farnesyl diphosphate (mutant enzyme N77A, pH 7.5, 37°C) [Fujikura 2000]; 0.015 mM for isopentenyl diphosphate (mutant enzyme N77D, pH 7.5, 37°C) [Fujikura 2000]; 0.015 mM for (2Z,6E,10E)-geranylgeranyl diphosphate (mutant enzyme W78R, pH 7.5, 37°C) [Fujikura 2000]
KM in Micrococcus luteus: 0.015 mM for (Z,E,E)-Geranylgeranyl diphosphate (mutant enzyme W78R, pH 7.5, 37°C) [Fujikura 2000]; 0.0165 mM for isopentenyl diphosphate (mutant enzyme W78R, pH 7.5, 37°C) [Fujikura 2000]; 0.019 mM for (2Z,6E,10E)-geranylgeranyl diphosphate (mutant enzyme W78I, pH 7.5, 37°C) [Fujikura 2000]; 0.019 mM for (Z,E,E)-Geranylgeranyl diphosphate (mutant enzyme W78I, pH 7.5, 37°C) [Fujikura 2000]; 0.0495 mM for (2E,6E)-farnesyl diphosphate (mutant enzyme W78I, pH 7.5, 37°C) [Fujikura 2000]; 0.0495 mM for farnesyl diphosphate (mutant enzyme W78I, pH 7.5, 37°C) [Fujikura 2000]; 0.1207 mM for (2E,6E)-farnesyl diphosphate (mutant enzyme W78R, pH 7.5, 37°C) [Fujikura 2000]; 0.1207 mM for farnesyl diphosphate (mutant enzyme W78R, pH 7.5, 37°C) [Fujikura 2000]; 0.155 mM for (2E,6E)-farnesyl diphosphate (mutant enzyme N78D, pH 7.5, 37°C) [Fujikura 2000]; 0.155 mM for farnesyl diphosphate (mutant enzyme N78D, pH 7.5, 37°C) [Fujikura 2000]; 0.0035 mM for farnesyl diphosphate (mutant enzyme D221A, pH 7.3, 37°C) [Kharel 2001]; 0.0053 mM for (Z,E,E)-Geranylgeranyl diphosphate (mutant enzyme S74A, pH 7.3, 37°C) [Kharel 2001]; 0.0054 mM for farnesyl diphosphate (mutant enzyme R216Q, pH 7.3, 37°C) [Kharel 2001]; 0.0058 mM for (Z,E,E)-Geranylgeranyl diphosphate (mutant enzyme R216Q, pH 7.3, 37°C) [Kharel 2001]; 0.006 mM for (Z,E,E)-Geranylgeranyl diphosphate (mutant enzyme R197S, pH 7.3, 37°C) [Kharel 2001]; 0.0066 mM for farnesyl diphosphate (mutant enzyme E193Q, pH 7.3, 37°C) [Kharel 2001]; 0.0075 mM for geranylgeranyl diphosphate (mutant enzyme D226A, pH 7.3, 37°C) [Kharel 2001]; 0.0078 mM for isopentenyl diphosphate (wild-type enzyme, pH 7.3, 37°C) [Kharel 2001]; 0.0081 mM for (Z,E,E)-Geranylgeranyl diphosphate (mutant enzyme E193Q, pH 7.3, 37°C) [Kharel 2001]; 0.0081 mM for (Z,E,E)-Geranylgeranyl diphosphate (mutant enzyme R203S, pH 7.3, 37°C) [Kharel 2001]; 0.0082 mM for (Z,E,E)-Geranylgeranyl diphosphate (wild-type enzyme, pH 7.3, 37°C) [Kharel 2001]; 0.0083 mM for farnesyl diphosphate (wild-type enzyme, pH 7.3, 37°C) [Kharel 2001]; 0.0092 mM for farnesyl diphosphate (mutant enzyme F73A, pH 7.3, 37°C) [Kharel 2001]; 0.0094 mM for (Z,E,E)-Geranylgeranyl diphosphate (mutant enzyme F73A, pH 7.3, 37°C) [Kharel 2001]; 0.0096 mM for farnesyl diphosphate (mutant enzyme S74A, pH 7.3, 37°C) [Kharel 2001]; 0.0112 mM for farnesyl diphosphate (mutant enzyme D226A, pH 7.3, 37°C) [Kharel 2001]; 0.0116 mM for farnesyl diphosphate (mutant enzyme E201Q, pH 7.3, 37°C) [Kharel 2001]
KM in Micrococcus luteus: 0.0136 mM for farnesyl diphosphate (mutant enzyme R203S, pH 7.3, 37°C) [Kharel 2001]; 0.017 mM for isopentenyl diphosphate (mutant enzyme D4226A, pH 7.3, 37°C) [Kharel 2001]; 0.0177 mM for isopentenyl diphosphate (mutant enzyme D221A, pH 7.3, 37°C) [Kharel 2001]; 0.0177 mM for (Z,E,E)-Geranylgeranyl diphosphate (mutant enzyme E201Q, pH 7.3, 37°C) [Kharel 2001]; 0.018 mM for farnesyl diphosphate (mutant enzyme R197S, pH 7.3, 37°C) [Kharel 2001]; 0.0181 mM for (Z,E,E)-Geranylgeranyl diphosphate (mutant enzyme D221A, pH 7.3, 37°C) [Kharel 2001]; 0.0183 mM for isopentenyl diphosphate (mutant enzyme E201Q, pH 7.3, 37°C) [Kharel 2001]; 0.0204 mM for isopentenyl diphosphate (mutant enzyme E193Q, pH 7.3, 37°C) [Kharel 2001]; 0.0561 mM for isopentenyl diphosphate (mutant enzyme R197S, pH 7.3, 37°C) [Kharel 2001]; 0.0621 mM for isopentenyl diphosphate (mutant enzyme R203S, pH 7.3, 37°C) [Kharel 2001]; 0.0909 mM for isopentenyl diphosphate (mutant enzyme E216Q, pH 7.3, 37°C) [Kharel 2001]; 0.1268 mM for isopentenyl diphosphate (mutant enzyme S74A, pH 7.3, 37°C) [Kharel 2001]; 0.2525 mM for isopentenyl diphosphate (mutant enzyme F73A, pH 7.3, 37°C) [Kharel 2001]; 3.5 mM for (2E,6E)-farnesyl diphosphate (D221A mutant, pH 7.3, 37°C) [Kharel 2001]; 5.3 mM for (2Z,6E,10E)-geranylgeranyl diphosphate (S74A mutant, pH 7.3, 37°C) [Kharel 2001]; 5.4 mM for (2E,6E)-farnesyl diphosphate (E216Q mutant, pH 7.3, 37°C) [Kharel 2001]; 5.8 mM for (2Z,6E,10E)-geranylgeranyl diphosphate (E216Q mutant, pH 7.3, 37°C) [Kharel 2001]; 6 mM for (2Z,6E,10E)-geranylgeranyl diphosphate (R197S mutant, pH 7.3, 37°C) [Kharel 2001]; 6.6 mM for (2E,6E)-farnesyl diphosphate (E193Q mutant, pH 7.3, 37°C) [Kharel 2001]; 7.5 mM for (2Z,6E,10E)-geranylgeranyl diphosphate (D226A mutant, pH 7.3, 37°C) [Kharel 2001]; 7.8 mM for isopentenyl diphosphate (wild type, pH 7.3, 37°C) [Kharel 2001]; 8.1 mM for (2Z,6E,10E)-geranylgeranyl diphosphate (E193Q mutant, pH 7.3, 37°C) [Kharel 2001]; 8.1 mM for (2Z,6E,10E)-geranylgeranyl diphosphate (R203S mutant, pH 7.3, 37°C) [Kharel 2001]; 8.2 mM for (2Z,6E,10E)-geranylgeranyl diphosphate (wild type, pH 7.3, 37°C) [Kharel 2001]; 8.3 mM for (2E,6E)-farnesyl diphosphate (wild type, pH 7.3, 37°C) [Kharel 2001]; 9.2 mM for (2E,6E)-farnesyl diphosphate (F73A mutant, pH 7.3, 37°C) [Kharel 2001]; 9.4 mM for (2Z,6E,10E)-geranylgeranyl diphosphate (F73A mutant, pH 7.3, 37°C) [Kharel 2001]; 9.6 mM for (2E,6E)-farnesyl diphosphate (S74A mutant, pH 7.3, 37°C) [Kharel 2001]
KM in Micrococcus luteus: 11.2 mM for (2E,6E)-farnesyl diphosphate (D226A mutant, pH 7.3, 37°C) [Kharel 2001]; 11.6 mM for (2E,6E)-farnesyl diphosphate (E201Q mutant, pH 7.3, 37°C) [Kharel 2001]; 13.6 mM for (2E,6E)-farnesyl diphosphate (R203S mutant, pH 7.3, 37°C) [Kharel 2001]; 17 mM for isopentenyl diphosphate (D226A mutant, pH 7.3, 37°C) [Kharel 2001]; 17.7 mM for isopentenyl diphosphate (D221A mutant, pH 7.3, 37°C) [Kharel 2001]; 17.7 mM for (2Z,6E,10E)-geranylgeranyl diphosphate (E201Q mutant, pH 7.3, 37°C) [Kharel 2001]; 18 mM for (2E,6E)-farnesyl diphosphate (R197S mutant, pH 7.3, 37°C) [Kharel 2001]; 18.1 mM for (2Z,6E,10E)-geranylgeranyl diphosphate (D221A mutant, pH 7.3, 37°C) [Kharel 2001]; 18.3 mM for isopentenyl diphosphate (E201Q mutant, pH 7.3, 37°C) [Kharel 2001]; 20.4 mM for isopentenyl diphosphate (E193Q mutant, pH 7.3, 37°C) [Kharel 2001]; 56.1 mM for isopentenyl diphosphate (R197S mutant, pH 7.3, 37°C) [Kharel 2001]; 62.1 mM for isopentenyl diphosphate (R203S mutant, pH 7.3, 37°C) [Kharel 2001]; 90.9 mM for isopentenyl diphosphate (E216Q mutant, pH 7.3, 37°C) [Kharel 2001]; 126.8 mM for isopentenyl diphosphate (S74A mutant, pH 7.3, 37°C) [Kharel 2001]; 252.5 mM for isopentenyl diphosphate (F73A mutant, pH 7.3, 37°C) [Kharel 2001]; 0.0023 mM for farnesyl diphosphate (mutant enzyme E76Q, pH 7.5, 37°C) [Fujikura 2003]; 0.0023 mM for (Z,E,E)-Geranylgeranyl diphosphate (mutant enzyme E76Q, pH 7.5, 37°C) [Fujikura 2003]; 0.0023 mM for (2E,6E)-farnesyl diphosphate (E76Q mutant, pH 7.5, 37°C) [Fujikura 2003]; 0.0033 mM for farnesyl diphosphate (mutant enzyme G32R, pH 7.5, 37°C) [Fujikura 2003]; 0.0033 mM for (2E,6E)-farnesyl diphosphate (G32R mutant, pH 7.5, 37°C) [Fujikura 2003]; 0.0036 mM for farnesyl diphosphate (wild-type enzyme, pH 7.5, 37°C) [Fujikura 2003]; 0.0036 mM for (2E,6E)-farnesyl diphosphate (wild-type, pH 7.5, 37°C) [Fujikura 2003]; 0.0043 mM for (Z,E,E)-Geranylgeranyl diphosphate (mutant enzyme G32R, pH 7.5, 37°C) [Fujikura 2003]; 0.0043 mM for (2Z,6E,10E)-geranylgeranyl diphosphate (G32R mutant, pH 7.5, 37°C) [Fujikura 2003]; 0.0045 mM for (Z,E,E)-Geranylgeranyl diphosphate (mutant enzyme R42G, pH 7.5, 37°C) [Fujikura 2003]; 0.0045 mM for (2Z,6E,10E)-geranylgeranyl diphosphate (R42G mutant, pH 7.5, 37°C) [Fujikura 2003]; 0.0049 mM for farnesyl diphosphate (mutant enzyme R42G, pH 7.5, 37°C) [Fujikura 2003]; 0.0049 mM for (2E,6E)-farnesyl diphosphate (R42G mutant, pH 7.5, 37°C) [Fujikura 2003]; 0.005 mM for farnesyl diphosphate (mutant enzyme G32R/R42G, pH 7.5, 37°C) [Fujikura 2003]
KM in Micrococcus luteus: 0.005 mM for (Z,E,E)-Geranylgeranyl diphosphate (mutant enzyme D29A, pH 7.5, 37°C) [Fujikura 2003]; 0.005 mM for (2Z,6E,10E)-geranylgeranyl diphosphate (D29A mutant, pH 7.5, 37°C) [Fujikura 2003]; 0.005 mM for (2E,6E)-farnesyl diphosphate (G32R/R42G mutant, pH 7.5, 37°C) [Fujikura 2003]; 0.0059 mM for isopentenyl diphosphate (mutant enzyme G32R/R42G, pH 7.5, 37°C) [Fujikura 2003]; 0.0059 mM for (Z,E,E)-Geranylgeranyl diphosphate (mutant enzyme G32R/R42G, pH 7.5, 37°C) [Fujikura 2003]; 0.0059 mM for (2Z,6E,10E)-geranylgeranyl diphosphate (G32R-R42G mutant, pH 7.5, 37°C) [Fujikura 2003]; 0.0059 mM for isopentenyl diphosphate (G32R/R42G mutant, pH 7.5, 37°C) [Fujikura 2003]; 0.006 mM for isopentenyl diphosphate (mutant enzyme G32R, pH 7.5, 37°C) [Fujikura 2003]; 0.006 mM for (Z,E,E)-Geranylgeranyl diphosphate (mutant enzyme E84Q, pH 7.5, 37°C) [Fujikura 2003]; 0.006 mM for (2Z,6E,10E)-geranylgeranyl diphosphate (E84Q mutant, pH 7.5, 37°C) [Fujikura 2003]; 0.006 mM for isopentenyl diphosphate (G32R mutant, pH 7.5, 37°C) [Fujikura 2003]; 0.0061 mM for (Z,E,E)-Geranylgeranyl diphosphate (mutant enzyme R80A, pH 7.5, 37°C) [Fujikura 2003]; 0.0061 mM for (2Z,6E,10E)-geranylgeranyl diphosphate (R80A mutant, pH 7.5, 37°C) [Fujikura 2003]; 0.0078 mM for isopentenyl diphosphate (wild-type, pH 7.5, 37°C) [Fujikura 2003]; 0.0082 mM for (2Z,6E,10E)-geranylgeranyl diphosphate (wild-type, pH 7.5, 37°C) [Fujikura 2003]; 0.0088 mM for (2E,6E,10E)-geranylgeranyl diphosphate (wild-type, pH 7.5, 37°C) [Fujikura 2003]; 0.0095 mM for (Z,E,E)-Geranylgeranyl diphosphate (mutant enzyme R33A, pH 7.5, 37°C) [Fujikura 2003]; 0.0095 mM for (2Z,6E,10E)-geranylgeranyl diphosphate (R33A mutant, pH 7.5, 37°C) [Fujikura 2003]; 0.0114 mM for isopentenyl diphosphate (mutant enzyme E76Q, pH 7.5, 37°C) [Fujikura 2003]; 0.0114 mM for farnesyl diphosphate (mutant enzyme E84Q, pH 7.5, 37°C) [Fujikura 2003]; 0.0114 mM for isopentenyl diphosphate (E76Q mutant, pH 7.5, 37°C) [Fujikura 2003]; 0.0114 mM for (2E,6E)-farnesyl diphosphate (E84Q mutant, pH 7.5, 37°C) [Fujikura 2003]; 0.023 mM for (2Z,6E,10E)-geranylgeranyl diphosphate (E76Q mutant, pH 7.5, 37°C) [Fujikura 2003]; 0.0231 mM for farnesyl diphosphate (mutant enzyme R80A, pH 7.5, 37°C) [Fujikura 2003]; 0.0231 mM for (2E,6E)-farnesyl diphosphate (R80A mutant, pH 7.5, 37°C) [Fujikura 2003]; 0.0242 mM for isopentenyl diphosphate (mutant enzyme R42G, pH 7.5, 37°C) [Fujikura 2003]; 0.0242 mM for isopentenyl diphosphate (R42G mutant, pH 7.5, 37°C) [Fujikura 2003]
KM in Micrococcus luteus: 0.0307 mM for isopentenyl diphosphate (mutant enzyme E84Q, pH 7.5, 37°C) [Fujikura 2003]; 0.0307 mM for isopentenyl diphosphate (E84Q mutant, pH 7.5, 37°C) [Fujikura 2003]; 0.0332 mM for farnesyl diphosphate (mutant enzyme D29A, pH 7.5, 37°C) [Fujikura 2003]; 0.0332 mM for (2E,6E)-farnesyl diphosphate (D29A mutant, pH 7.5, 37°C) [Fujikura 2003]; 0.0452 mM for isopentenyl diphosphate (mutant enzyme D29A, pH 7.5, 37°C) [Fujikura 2003]; 0.0452 mM for isopentenyl diphosphate (D29A mutant, pH 7.5, 37°C) [Fujikura 2003]; 0.0491 mM for isopentenyl diphosphate (mutant enzyme R80A, pH 7.5, 37°C) [Fujikura 2003]; 0.0491 mM for isopentenyl diphosphate (R80A mutant, pH 7.5, 37°C) [Fujikura 2003]; 0.064 mM for (2E,6E,10E)-geranylgeranyl diphosphate (R33A mutant, pH 7.5, 37°C) [Fujikura 2003]; 0.144 mM for farnesyl diphosphate (mutant enzyme R33A, pH 7.5, 37°C) [Fujikura 2003]; 0.144 mM for (2E,6E)-farnesyl diphosphate (R33A mutant, pH 7.5, 37°C) [Fujikura 2003]; 0.0015 mM for farnesyl diphosphate (pH 7.5, 30°C, recombinant mutant W210A) [Khare 2003]; 0.0015 mM for (2E,6E)-farnesyl diphosphate (pH 7.5, 30°C, W210A mutant) [Khare 2003]; 0.0028 mM for farnesyl diphosphate (pH 7.5, 30°C, recombinant mutant Y148F) [Khare 2003]; 0.0028 mM for (2E,6E)-farnesyl diphosphate (pH 7.5, 30°C, Y148F mutant) [Khare 2003]; 0.0077 mM for farnesyl diphosphate (pH 7.5, 30°C, recombinant mutant Y71S) [Khare 2003]; 0.0077 mM for (2E,6E)-farnesyl diphosphate (pH 7.5, 30°C, Y71S mutant) [Khare 2003]; 0.0078 mM for isopentenyl diphosphate (pH 7.5, 30°C, recombinant wild-type enzyme) [Khare 2003]; 0.0078 mM for isopentenyl diphosphate (pH 7.5, 30°C, wild type) [Khare 2003]; 0.0083 mM for farnesyl diphosphate (pH 7.5, 30°C, recombinant wild-type enzyme) [Khare 2003]; 0.0083 mM for (2E,6E)-farnesyl diphosphate (pH 7.5, 30°C, wild type) [Khare 2003]; 0.01213 mM for (2E,6E)-farnesyl diphosphate (pH 7.5, 30°C, W224A mutant) [Khare 2003]; 0.0175 mM for isopentenyl diphosphate (pH 7.5, 30°C, W210A mutant) [Khare 2003]; 0.018 mM for isopentenyl diphosphate (pH 7.5, 30°C, recombinant mutant W210A) [Khare 2003]; 0.022 mM for farnesyl diphosphate (pH 7.5, 30°C, recombinant mutant F207S) [Khare 2003]; 0.0222 mM for (2E,6E)-farnesyl diphosphate (pH 7.5, 30°C, F207S mutant) [Khare 2003]; 0.0229 mM for isopentenyl diphosphate (pH 7.5, 30°C, Y148F mutant) [Khare 2003]; 0.023 mM for isopentenyl diphosphate (pH 7.5, 30°C, recombinant mutant Y148F) [Khare 2003]; 0.0254 mM for isopentenyl diphosphate (pH 7.5, 30°C, Y71S mutant) [Khare 2003]
KM in Micrococcus luteus: 0.026 mM for isopentenyl diphosphate (pH 7.5, 30°C, recombinant mutant Y71S) [Khare 2003]; 0.0356 mM for isopentenyl diphosphate (pH 7.5, 30°C, W224A mutant) [Khare 2003]; 0.036 mM for isopentenyl diphosphate (pH 7.5, 30°C, recombinant mutant Y148F) [Khare 2003]; 0.103 mM for isopentenyl diphosphate (pH 7.5, 30°C, recombinant mutant F207S) [Khare 2003]; 0.1031 mM for isopentenyl diphosphate (pH 7.5, 30°C, F207S mutant) [Khare 2003]; 0.0083 mM for farnesyl diphosphate (wild type enzyme) [Kharel 2006]; 0.0093 mM for farnesyl diphosphate (mutant enzyme F73A) [Kharel 2006]; 0.014 mM for farnesyl diphosphate (mutant enzyme A72L/F73L/W78L) [Kharel 2006]; 0.026 mM for farnesyl diphosphate (mutant enzyme A72L/F73L) [Kharel 2006]
kcat in Micrococcus luteus: 0.00125 s-1 for (2E,6E)-farnesyl diphosphate (mutant enzyme N77A, pH 7.5, 37°C) [Fujikura 2000]; 0.00125 s-1 for farnesyl diphosphate (mutant enzyme N77A, pH 7.5, 37°C) [Fujikura 2000]; 0.00155 s-1 for (2E,6E)-farnesyl diphosphate (mutant enzyme N77Q, pH 7.5, 37°C) [Fujikura 2000]; 0.00155 s-1 for farnesyl diphosphate (mutant enzyme N77Q, pH 7.5, 37°C) [Fujikura 2000]; 0.002 s-1 for (2Z,6E,10E)-geranylgeranyl diphosphate (mutant enzyme N77A, pH 7.5, 37°C) [Fujikura 2000]; 0.002 s-1 for (Z,E,E)-Geranylgeranyl diphosphate (mutant enzyme N77A, pH 7.5, 37°C) [Fujikura 2000]; 0.00231 s-1 for (2Z,6E,10E)-geranylgeranyl diphosphate (mutant enzyme N77Q, pH 7.5, 37°C) [Fujikura 2000]; 0.00231 s-1 for (Z,E,E)-Geranylgeranyl diphosphate (mutant enzyme N77Q, pH 7.5, 37°C) [Fujikura 2000]; 0.0027 s-1 for isopentenyl diphosphate (mutant enzyme N77Q, pH 7.5, 37°C) [Fujikura 2000]; 0.00272 s-1 for (2E,6E)-farnesyl diphosphate (mutant enzyme N77D, pH 7.5, 37°C) [Fujikura 2000]; 0.00272 s-1 for farnesyl diphosphate (mutant enzyme N77D, pH 7.5, 37°C) [Fujikura 2000]; 0.00415 s-1 for (2Z,6E,10E)-geranylgeranyl diphosphate (mutant enzyme N77D, pH 7.5, 37°C) [Fujikura 2000]; 0.00415 s-1 for (Z,E,E)-Geranylgeranyl diphosphate (mutant enzyme N77D, pH 7.5, 37°C) [Fujikura 2000]; 0.00473 s-1 for isopentenyl diphosphate (mutant enzyme N77D, pH 7.5, 37°C) [Fujikura 2000]; 0.0164 s-1 for isopentenyl diphosphate (mutant enzyme N77A, pH 7.5, 37°C) [Fujikura 2000]; 0.151 s-1 for (2E,6E)-farnesyl diphosphate (mutant enzyme W78D, pH 7.5, 37°C) [Fujikura 2000]; 0.151 s-1 for farnesyl diphosphate (mutant enzyme W78D, pH 7.5, 37°C) [Fujikura 2000]; 0.3 s-1 for (2Z,6E,10E)-geranylgeranyl diphosphate (mutant enzyme W78D, pH 7.5, 37°C) [Fujikura 2000]; 0.3 s-1 for (Z,E,E)-Geranylgeranyl diphosphate (mutant enzyme W78D, pH 7.5, 37°C) [Fujikura 2000]; 0.397 s-1 for isopentenyl diphosphate (mutant enzyme W78D, pH 7.5, 37°C) [Fujikura 2000]; 0.434 s-1 for (2E,6E)-farnesyl diphosphate (mutant enzyme N78R, pH 7.5, 37°C) [Fujikura 2000]; 0.434 s-1 for farnesyl diphosphate (mutant enzyme N78R, pH 7.5, 37°C) [Fujikura 2000]; 0.456 s-1 for (2E,6E)-farnesyl diphosphate (mutant enzyme W78I, pH 7.5, 37°C) [Fujikura 2000]; 0.456 s-1 for farnesyl diphosphate (mutant enzyme W78I, pH 7.5, 37°C) [Fujikura 2000]; 0.783 s-1 for isopentenyl diphosphate (mutant enzyme W78I, pH 7.5, 37°C) [Fujikura 2000]; 0.803 s-1 for isopentenyl diphosphate (mutant enzyme W78R, pH 7.5, 37°C) [Fujikura 2000]
kcat in Micrococcus luteus: 0.899 s-1 for (2Z,6E,10E)-geranylgeranyl diphosphate (mutant enzyme W78R, pH 7.5, 37°C) [Fujikura 2000]; 0.899 s-1 for (Z,E,E)-Geranylgeranyl diphosphate (mutant enzyme W78R, pH 7.5, 37°C) [Fujikura 2000]; 1.22 s-1 for (2E,6E)-farnesyl diphosphate (wild-type enzyme, pH 7.5, 37°C) [Fujikura 2000]; 1.22 s-1 for farnesyl diphosphate (wild-type enzyme, pH 7.5, 37°C) [Fujikura 2000]; 1.37 s-1 for (2Z,6E,10E)-geranylgeranyl diphosphate (mutant enzyme W78I, pH 7.5, 37°C) [Fujikura 2000]; 1.37 s-1 for (Z,E,E)-Geranylgeranyl diphosphate (mutant enzyme W78I, pH 7.5, 37°C) [Fujikura 2000]; 1.77 s-1 for (2Z,6E,10E)-geranylgeranyl diphosphate (wild-type enzyme, pH 7.5, 37°C) [Fujikura 2000]; 1.77 s-1 for (Z,E,E)-Geranylgeranyl diphosphate (wild-type enzyme, pH 7.5, 37°C) [Fujikura 2000]; 1.85 s-1 for isopentenyl diphosphate (wild-type, pH 7.5, 37°C) [Fujikura 2000]; 0.004 s-1 for (2E,6E)-farnesyl diphosphate (R80A mutant, pH 7.5, 37°C) [Fujikura 2003]; 0.00579 s-1 for (2Z,6E,10E)-geranylgeranyl diphosphate (R80A mutant, pH 7.5, 37°C) [Fujikura 2003]; 0.0167 s-1 for farnesyl diphosphate (mutant enzyme D29A, pH 7.5, 37°C) [Fujikura 2003]; 0.0167 s-1 for (2E,6E)-farnesyl diphosphate (D29A mutant, pH 7.5, 37°C) [Fujikura 2003]; 0.0258 s-1 for (2Z,6E,10E)-geranylgeranyl diphosphate (D29A mutant, pH 7.5, 37°C) [Fujikura 2003]; 0.0542 s-1 for farnesyl diphosphate (mutant enzyme R33A, pH 7.5, 37°C) [Fujikura 2003]; 0.0542 s-1 for (2E,6E)-farnesyl diphosphate (R33A mutant, pH 7.5, 37°C) [Fujikura 2003]; 0.0813 s-1 for (2Z,6E,10E)-geranylgeranyl diphosphate (R33A mutant, pH 7.5, 37°C) [Fujikura 2003]; 0.216 s-1 for farnesyl diphosphate (mutant enzyme R42G, pH 7.5, 37°C) [Fujikura 2003]; 0.216 s-1 for (2E,6E)-farnesyl diphosphate (R42G mutant, pH 7.5, 37°C) [Fujikura 2003]; 0.382 s-1 for (2Z,6E,10E)-geranylgeranyl diphosphate (R42G mutant, pH 7.5, 37°C) [Fujikura 2003]; 0.462 s-1 for farnesyl diphosphate (mutant enzyme G32R, pH 7.5, 37°C) [Fujikura 2003]; 0.462 s-1 for (2E,6E)-farnesyl diphosphate (G32R mutant, pH 7.5, 37°C) [Fujikura 2003]; 0.505 s-1 for farnesyl diphosphate (mutant enzyme E76Q, pH 7.5, 37°C) [Fujikura 2003]; 0.505 s-1 for (2E,6E)-farnesyl diphosphate (E76Q mutant, pH 7.5, 37°C) [Fujikura 2003]; 0.604 s-1 for (2Z,6E,10E)-geranylgeranyl diphosphate (E76Q mutant, pH 7.5, 37°C) [Fujikura 2003]; 0.608 s-1 for (2Z,6E,10E)-geranylgeranyl diphosphate (G32R mutant, pH 7.5, 37°C) [Fujikura 2003]; 0.96 s-1 for farnesyl diphosphate (mutant enzyme G32R/R42G, pH 7.5, 37°C) [Fujikura 2003]
kcat in Micrococcus luteus: 0.96 s-1 for (2E,6E)-farnesyl diphosphate (G32R/R42G mutant, pH 7.5, 37°C) [Fujikura 2003]; 1.07 s-1 for (2Z,6E,10E)-geranylgeranyl diphosphate (E84Q mutant, pH 7.5, 37°C) [Fujikura 2003]; 1.09 s-1 for farnesyl diphosphate (mutant enzyme E84Q, pH 7.5, 37°C) [Fujikura 2003]; 1.09 s-1 for (2E,6E)-farnesyl diphosphate (E84Q mutant, pH 7.5, 37°C) [Fujikura 2003]; 1.11 s-1 for (2Z,6E,10E)-geranylgeranyl diphosphate (G32R/R42G mutant, pH 7.5, 37°C) [Fujikura 2003]; 1.66 s-1 for farnesyl diphosphate (wild-type enzyme, pH 7.5, 37°C) [Fujikura 2003]; 1.66 s-1 for (2E,6E)-farnesyl diphosphate (wild-type, pH 7.5, 37°C) [Fujikura 2003]; 1.77 s-1 for (2Z,6E,10E)-geranylgeranyl diphosphate (wild-type, pH 7.5, 37°C) [Fujikura 2003]; turnover number for recombinant wild-type enzyme and mutant enzymes Y71S, Y148F, F207S, W210A, W224A [Khare 2003]; 0.002 s-1 for isopentenyl diphosphate (pH 7.5, 30°C, recombinant mutant W210A) [Khare 2003]; 0.002 s-1 for farnesyl diphosphate (pH 7.5, 30°C, recombinant mutant W210A) [Khare 2003]; 0.003 s-1 for farnesyl diphosphate (pH 7.5, 30°C, recombinant mutant F207S) [Khare 2003]; 0.01 s-1 for isopentenyl diphosphate (pH 7.5, 30°C, recombinant mutant F207S) [Khare 2003]; 0.015 s-1 for farnesyl diphosphate (pH 7.5, 30°C, recombinant mutant Y148F) [Khare 2003]; 0.071 s-1 for isopentenyl diphosphate (pH 7.5, 30°C, recombinant mutant Y148F) [Khare 2003]; 0.071 s-1 for farnesyl diphosphate (pH 7.5, 30°C, recombinant mutant Y148F) [Khare 2003]; 0.11 s-1 for isopentenyl diphosphate (pH 7.5, 30°C, recombinant mutant Y71S) [Khare 2003]; 0.11 s-1 for farnesyl diphosphate (pH 7.5, 30°C, recombinant mutant Y71S) [Khare 2003]; 0.115 s-1 for isopentenyl diphosphate (pH 7.5, 30°C, recombinant mutant Y148F) [Khare 2003]; 1.22 s-1 for farnesyl diphosphate (pH 7.5, 30°C, recombinant wild-type enzyme) [Khare 2003]; 1.55 s-1 for isopentenyl diphosphate (pH 7.5, 30°C, recombinant wild-type enzyme) [Khare 2003]
kcat/KM in Micrococcus luteus: 0.25 mM-1 s-1 for (2E,6E)-farnesyl diphosphate (R80A mutant, pH 7.5, 37°C) [Fujikura 2003]; 0.713 mM-1 s-1 for (2E,6E)-farnesyl diphosphate (R33A mutant, pH 7.5, 37°C) [Fujikura 2003]; 0.777 mM-1 s-1 for (2E,6E)-farnesyl diphosphate (D29A mutant, pH 7.5, 37°C) [Fujikura 2003]; 0.949 mM-1 s-1 for (2Z,6E,10E)-geranylgeranyl diphosphate (R80A mutant, pH 7.5, 37°C) [Fujikura 2003]; 5.2 mM-1 s-1 for (2Z,6E,10E)-geranylgeranyl diphosphate (D29A mutant, pH 7.5, 37°C) [Fujikura 2003]; 8.65 mM-1 s-1 for (2Z,6E,10E)-geranylgeranyl diphosphate (R33A mutant, pH 7.5, 37°C) [Fujikura 2003]; 26.3 mM-1 s-1 for (2Z,6E,10E)-geranylgeranyl diphosphate (E76Q mutant, pH 7.5, 37°C) [Fujikura 2003]; 77.9 mM-1 s-1 for (2E,6E)-farnesyl diphosphate (R42G mutant, pH 7.5, 37°C) [Fujikura 2003]; 84.8 mM-1 s-1 for (2Z,6E,10E)-geranylgeranyl diphosphate (R42G mutant, pH 7.5, 37°C) [Fujikura 2003]; 93.9 mM-1 s-1 for (2E,6E)-farnesyl diphosphate (E84Q mutant, pH 7.5, 37°C) [Fujikura 2003]; 141 mM-1 s-1 for (2Z,6E,10E)-geranylgeranyl diphosphate (G32R mutant, pH 7.5, 37°C) [Fujikura 2003]; 178 mM-1 s-1 for (2Z,6E,10E)-geranylgeranyl diphosphate (E84Q mutant, pH 7.5, 37°C) [Fujikura 2003]; 184 mM-1 s-1 for (2E,6E)-farnesyl diphosphate (G32R mutant, pH 7.5, 37°C) [Fujikura 2003]; 188 mM-1 s-1 for (2Z,6E,10E)-geranylgeranyl diphosphate (G32R/R42G mutant, pH 7.5, 37°C) [Fujikura 2003]; 215.9 mM-1 s-1 for (2Z,6E,10E)-geranylgeranyl diphosphate (wild-type, pH 7.5, 37°C) [Fujikura 2003]; 222 mM-1 s-1 for (2E,6E)-farnesyl diphosphate (G32R/R42G mutant, pH 7.5, 37°C) [Fujikura 2003]; 262 mM-1 s-1 for (2E,6E)-farnesyl diphosphate (E76Q mutant, pH 7.5, 37°C) [Fujikura 2003]; 461 mM-1 s-1 for (2E,6E)-farnesyl diphosphate (wild-type, pH 7.5, 37°C) [Fujikura 2003]; kcat/KM-values for recombinant wild-type enzyme and mutant enzymes Y71S, Y148F, F207S, W210A, W224A [Khare 2003]
Specific activity in Micrococcus luteus: 0.004066 µmol/min/mg [Baba 1980]; 1.534 µmol/min/mg [Shimizu 1998]; 1.534 µmol/min/mg (pH 7.5, 37°C) [Shimizu 1998]
Localisation in Micrococcus luteus: soluble [Baba 1980]; membrane [Shimizu 1998]
Variants in Micrococcus luteus: N77A (dramatic decrease in catalytic activity, but Km-values for both allylic and homoallylic substrates are comparable to those of the wild-type) [Fujikura 2000]; N77D (dramatic decrease in catalytic activity, but Km-values for both allylic and homoallylic substrates are comparable to those of the wild-type) [Fujikura 2000]; N77Q (dramatic decrease in catalytic activity, but Km-values for both allylic and homoallylic substrates are comparable to those of the wild-type) [Fujikura 2000]; W78D (moderate levels of enzymatic activity and comparable Km-values for isopentenyl diphosphate to that of the wild-type. 18.7fold increase in Km-value for farnesyl diphosphate) [Fujikura 2000]; W78I (moderate levels of enzymatic activity and comparable Km-values for isopentenyl diphosphate to that of the wild-type. 6-fold increase in Km-value for farnesyl diphosphate, 2.3fold increase in Km-value for (Z,E,E)-geranylgeranyl diphosphate) [Fujikura 2000]; W78I (moderate levels of enzymatic activity and comparable Km-values for isopentenyl diphosphate to that of the wild-type. 6-fold increase in Km-value for farnesyl diphosphate, 2.3fold increase in Km-value for (2Z,6E,10E)-geranylgeranyl diphosphate) [Fujikura 2000]; W78R (moderate levels of enzymatic activity and comparable Km-values for isopentenyl diphosphate to that of the wild-type. 14.5-fold increase in Km-value for farnesyl diphosphate, 1.8fold increase in Km-value for (Z,E,E)-geranylgeranyl diphosphate) [Fujikura 2000]; W78R (moderate levels of enzymatic activity and comparable Km-values for isopentenyl diphosphate to that of the wild-type. 14.5-fold increase in Km-value for farnesyl diphosphate, 1.8fold increase in Km-value for (2Z,6E,10E)-geranylgeranyl diphosphate) [Fujikura 2000]; D221A (comparable Km-values for farnesyl diphosphate and geranylgeranyl diphosphate with those of the wild-type enzyme. Km-value for isopentenyl diphosphate within moderate folds to that of the wild-type and slightly decreased enzymatic activity) [Kharel 2001]; D226A (comparable Km-values for farnesyl diphosphate and geranylgeranyl diphosphate with those of the wild-type enzyme. Km-value for isopentenyl diphosphate within moderate folds to that of the wild-type and slightly decreased enzymatic activity) [Kharel 2001]; E193Q (comparable Km-values for farnesyl diphosphate and geranylgeranyl diphosphate with those of the wild-type enzyme. Km-value for isopentenyl diphosphate within moderate folds to that of the wild-type and slightly decreased enzymatic activity) [Kharel 2001]
Variants in Micrococcus luteus: E201Q (comparable Km-values for farnesyl diphosphate and geranylgeranyl diphosphate with those of the wild-type enzyme. Km-value for isopentenyl diphosphate within moderate folds to that of the wild-type and slightly decreased enzymatic activity) [Kharel 2001]; E216Q (comparable Km-values for farnesyl diphosphate and geranylgeranyl diphosphate with those of the wild-type enzyme. Km-value for isopentenyl diphosphate is about 11.6fold higher than that for the wild-type enzyme, turnover number is about 18fold lower. The major products contain C35 and C50 prenyl chain length) [Kharel 2001]; E216Q (site-directed mutagenesis, Km value increased) [Kharel 2001]; F73A (comparable Km-values for farnesyl diphosphate and geranylgeranyl diphosphate with those of the wild-type enzyme. 32fold increase in Km-value for isopentenyl diphosphate and about 17fold decrease in turnover-number. A mixture of C30 and C50 products is formed) [Kharel 2001]; F73A (yielded shorter chain prenyl diphosphates as their main products) [Kharel 2001]; R197S (comparable Km-values for farnesyl diphosphate and geranylgeranyl diphosphate with those of the wild-type enzyme. Km-value for isopentenyl diphosphate is about 7.2fold higher than that for the wild-type enzyme, turnover-number is 1200fold lower. Compared with the wild-type enzyme lower reaction rate in catalysis and fewer product produced after 6 h reaction) [Kharel 2001]; R197S (site-directed mutagenesis, Km value increased) [Kharel 2001]; R203S (comparable Km-values for farnesyl diphosphate and geranylgeranyl diphosphate with those of the wild-type enzyme. Km-value for isopentenyl diphosphate is about 8fold higher than that for the wild-type enzyme, turnover-number is 1200fold lower. Compared with the wild-type enzyme lower reaction rate in catalysis and fewer product produced after 6 h reaction) [Kharel 2001]; R203S (site-directed mutagenesis, Km value increased) [Kharel 2001]; S74A (comparable Km-values for farnesyl diphosphate and geranylgeranyl diphosphate with those of the wild-type enzyme. 16fold increase in Km-value for isopentenyl diphosphate and about 12fold decrease in turnover-number. The major products contain C35 and C50 prenyl chain length) [Kharel 2001]; S74A (yielded shorter chain prenyl diphosphates as their main products) [Kharel 2001]; D29A (Km-value for farnesyl diphosphate is 9.2fold higher than that for the wild-type enzyme. Km-value for (Z,E,E)-geranylgeranyl diphosphate is 1.6fold lower than that of the wild-type enzyme. Km-value for isopentenyl diphosphate is 5.8fold higher than that of the wild-type enzyme. The turnover-number for farnesyl diphosphate is 1% of that of the wild-type enzyme) [Fujikura 2003]
Variants in Micrococcus luteus: D29A (Km-value for farnesyl diphosphate is 9.2fold higher than that for the wild-type enzyme. Km-value for (2Z,6E,10E)-geranylgeranyl diphosphate is 1.6fold lower than that of the wild-type enzyme. Km-value for isopentenyl diphosphate is 5.8fold higher than that of the wild-type enzyme. The turnover-number for farnesyl diphosphate is 1% of that of the wild-type enzyme) [Fujikura 2003]; E76Q (Km-value for farnesyl diphosphate is 1.6fold higher than that for the wild-type enzyme. Km-value for (Z,E,E)-geranylgeranyl diphosphate is 3.6fold lower than that of the wild-type enzyme. Km-value for isopentenyl diphosphate is 1.5fold higher than that of the wild-type enzyme. The turnover-number for farnesyl diphosphate is 30% of that of the wild-type enzyme) [Fujikura 2003]; E76Q (Km-value for farnesyl diphosphate is 1.6fold higher than that for the wild-type enzyme. Km-value for (2Z,6E,10E)-geranylgeranyl diphosphate is 3.6fold lower than that of the wild-type enzyme. Km-value for isopentenyl diphosphate is 1.5fold higher than that of the wild-type enzyme. The turnover-number for farnesyl diphosphate is 30% of that of the wild-type enzyme) [Fujikura 2003]; E84Q (Km-value for farnesyl diphosphate is 3.2fold higher than that for the wild-type enzyme. Km-value for (Z,E,E)-geranylgeranyl diphosphate is 1.3fold lower than that of the wild-type enzyme. Km-value for isopentenyl diphosphate is 3.98fold higher than that of the wild-type enzyme. The turnover-number for farnesyl diphosphate is 65% of that of the wild-type enzyme) [Fujikura 2003]; E84Q (Km-value for farnesyl diphosphate is 3.2fold higher than that for the wild-type enzyme. Km-value for (2Z,6E,10E)-geranylgeranyl diphosphate is 1.3fold lower than that of the wild-type enzyme. Km-value for isopentenyl diphosphate is 3.98fold higher than that of the wild-type enzyme. The turnover-number for farnesyl diphosphate is 65% of that of the wild-type enzyme) [Fujikura 2003]; G32R (Km-value for farnesyl diphosphate is comparable to that of the wild-type enzyme. Km-value for (Z,E,E)-geranylgeranyl diphosphate is 1.9fold lower than that of the wild-type enzyme. Km-value for isopentenyl diphosphate is comparable to that of the wild-type enzyme. The turnover-number for farnesyl diphosphate is 27% of that of the wild-type enzyme) [Fujikura 2003]; G32R (Km-value for farnesyl diphosphate is comparable to that of the wild-type enzyme. Km-value for (2Z,6E,10E)-geranylgeranyl diphosphate is 1.9fold lower than that of the wild-type enzyme. Km-value for isopentenyl diphosphate is comparable to that of the wild-type enzyme. The turnover-number for farnesyl diphosphate is 27% of that of the wild-type enzyme) [Fujikura 2003]
Variants in Micrococcus luteus: G32R/R42G (Km-value for farnesyl diphosphate is 1.4fold higher than that for the wild-type enzyme. Km-value for (Z,E,E)-geranylgeranyl diphosphate is 1.4fold lower than that of the wild-type enzyme. Km-value for isopentenyl diphosphate is 1.3fold higher than that of the wild-type enzyme. The turnover-number for farnesyl diphosphate is 58% of that of the wild-type enzyme) [Fujikura 2003]; G32R/R42G (Km-value for farnesyl diphosphate is 1.4fold higher than that for the wild-type enzyme. Km-value for (2Z,6E,10E)-geranylgeranyl diphosphate is 1.4fold lower than that of the wild-type enzyme. Km-value for isopentenyl diphosphate is 1.3fold higher than that of the wild-type enzyme. The turnover-number for farnesyl diphosphate is 58% of that of the wild-type enzyme) [Fujikura 2003]; R33A (Km-value for farnesyl diphosphate is 40fold higher than that for the wild-type enzyme. Km-value for (Z,E,E)-geranylgeranyl diphosphate is 1.2fold lower than that of the wild-type enzyme. The turnover-number for farnesyl diphosphate is 3% of that of the wild-type enzyme. Different product distribution pattern compared to the wildf-type enzyme) [Fujikura 2003]; R33A (Km-value for farnesyl diphosphate is 40fold higher than that for the wild-type enzyme. Km-value for (2Z,6E,10E)-geranylgeranyl diphosphate is 1.2fold lower than that of the wild-type enzyme. The turnover-number for farnesyl diphosphate is 3% of that of the wild-type enzyme. Different product distribution pattern compared to the wildf-type enzyme) [Fujikura 2003]; R42G (Km-value for farnesyl diphosphate is 1.4fold higher than that for the wild-type enzyme. Km-value for (Z,E,E)-geranylgeranyl diphosphate is 1.8fold lower than that of the wild-type enzyme. Km-value for isopentenyl diphosphate is 3.1fold higher than that of the wild-type enzyme. The turnover-number for farnesyl diphosphate is 13% of that of the wild-type enzyme) [Fujikura 2003]; R42G (Km-value for farnesyl diphosphate is 1.4fold higher than that for the wild-type enzyme. Km-value for (2Z,6E,10E)-geranylgeranyl diphosphate is 1.8fold lower than that of the wild-type enzyme. Km-value for isopentenyl diphosphate is 3.1fold higher than that of the wild-type enzyme. The turnover-number for farnesyl diphosphate is 13% of that of the wild-type enzyme) [Fujikura 2003]; R80A (Km-value for farnesyl diphosphate is 6.4fold higher than that for the wild-type enzyme. Km-value for (Z,E,E)-geranylgeranyl diphosphate is 1.3fold lower than that of the wild-type enzyme. Km-value for isopentenyl diphosphate is 6.3fold higher than that of the wild-type enzyme. The turnover-number for farnesyl diphosphate is less than 1% of that of the wild-type enzyme) [Fujikura 2003]

References:
[Allen 1985] Allen, C.M. Purification and characterization of undecaprenylpyrophosphate synthetase (1985), Methods Enzymol., 110, 281-299.
[Baba 1980] Baba, T.; Allen, C.M. Prenyl transferases from Micrococcus luteus: characterization of undecaprenyl pyrophosphate synthetase (1980), Arch. Biochem. Biophys., 200, 474-484.
[Fujikura 2000] Fujikura, K.; Zhang, Y.W.; Yoshizaki, H.; Nishino, T.; Koyama, T. Significance of Asn-77 and Trp-78 in the catalytic function of undecaprenyl diphosphate synthase of Micrococcus luteus B-P 26 (2000), J. Biochem., 128, 917-922.
[Shimizu 1998] Shimizu, N.; Koyama, T.; Ogura, K. Molecular cloning, expression, and purification of undecaprenyl diphosphate synthase. No sequence similarity between E- and Z-prenyl diphosphate synthases (1998), J. Biol. Chem., 273, 19476-19481.
[Kharel 2001] Kharel, Y.; Zhang, Y.W.; Fujihashi, M.; Miki, K.; Koyama, T. Identification of significant residues for homoallylic substrate binding of Micrococcus luteus B-P 26 undecaprenyl diphosphate synthase (2001), J. Biol. Chem., 276, 28459-28464.
[Fujikura 2003] Fujikura, K.; Zhang, Y.W.; Fujihashi, M.; Miki, K.; Koyama, T. Mutational analysis of allylic substrate binding site of Micrococcus luteus B-P 26 undecaprenyl diphosphate synthase (2003), Biochemistry, 42, 4035-4041.
[Khare 2003] Khare, Y.; Zhang, Y.W.; Fujihashi, M.; Miki, K.; Koyama, T. Significance of highly conserved aromatic residues in Micrococcus luteus B-P 26 undecaprenyl diphosphate synthase (2003), J. Biochem., 134, 819-826.
[Kharel 2006] Kharel, Y.; Takahashi, S.; Yamashita, S.; Koyama, T. Manipulation of prenyl chain length determination mechanism of cis-prenyltransferases (2006), FEBS J., 273, 647-657.